Spermidine biosynthesis in Citrobacter koseri (strain ATCC BAA-895 / CDC 4225-83 / SGSC4696)

Class: Amine and polyamine biosynthesis

Sub-pathway: spermidine from putrescine
Step 1 of 1: Polyamine aminopropyltransferase, gene speE (CKO_03247), UniProt A8ALG8, EC 2.5.1.16
  S-adenosyl 3-(methylsulfanyl)propylamine + putrescine = S-methyl-5'-thioadenosine + spermidine + H(+) [RHEA:12721]
  Location: Cytoplasm
  Function: Catalyzes the irreversible transfer of a propylamine group from the amino donor S-adenosylmethioninamine (decarboxy-AdoMet) to putrescine (1,4-diaminobutane) to yield spermidine.
  Evidence for the pathway: by sequence model
